Drug: Ceftezole (INN)
KEGG drug D07656

Properties
* Formula: C13H12N8O4S3
* Exact mass: 440.0144
* Mol weight: 440.49

Efficacy
* Antibacterial, Cell wall biosynthesis inhibitor

Targets
* penicillin binding protein

Pathways of the targets
* Peptidoglycan biosynthesis (ko00550)

Class
* Antibacterial
* DG01710  beta-Lactam antibiotic
* DG01714  Cephalosporin skeleton group
* DG01488  Cephem
* DG01774  First-generation cephalosporin

Classification
* Anatomical Therapeutic Chemical (ATC) classification > J ANTIINFECTIVES FOR SYSTEMIC USE > J01 ANTIBACTERIALS FOR SYSTEMIC USE > J01D OTHER BETA-LACTAM ANTIBACTERIALS > J01DB First-generation cephalosporins > J01DB12 Ceftezole
* Drug groups > Antibacterial > DG01710  beta-Lactam antibiotic > DG01714  Cephalosporin skeleton group > DG01488  Cephem > DG00556  Ceftezole
* Drug groups > Antibacterial > DG01774  First-generation cephalosporin > DG00556  Ceftezole
* Antimicrobials > Antibacterials > Cell wall biosynthesis inhibitor, beta-lactam > First-generation cephalosporin

Comment
* ATC code: J01DB12
* Chemical structure group: DG00556

Cross-references
* CAS: 26973-24-0
* PubChem: 51091960
* LigandBox: D07656
* NIKKAJI: J9.795K
